# NmlR regulon

Organism: Lactococcus lactis subsp. cremoris SK11
Source: RegPrecise 3
Regulator type: Transcription factor
Regulation mode: activator
Size: 6 genes in 2 operons
Method: comparative genomics reconstruction; positions are relative to the first gene's start codon

Regulated operons:
Operon nmlR
  Site: TATTGACTTAAAGTTCACT at -39 (score 5.6)
  nmlR (LACR_2072): Carbonyl stress response transcriptional regulator, MerR family
Operon ypiA-LACR_1626-LACR_1625-LACR_1624-yphH
  Site: AGTTGACTTGAAGTGGACT at -50 (score 6.3)
  ypiA (LACR_1627): Short chain dehydrogenase
  LACR_1626: hypothetical protein
  LACR_1625: 4-carboxymuconolactone decarboxylase (EC 4.1.1.44)
  LACR_1624: hypothetical protein
  yphH (LACR_1623): Hypothetical protein

Biological process: Carbonyl stress response
Effector: Methylglyoxal; Formaldehyde; Nitric oxide
Regulator family: MerR
Regulator locus tag: LACR_2072
Regulog: NmlR - Streptococcaceae
